MNXR183908: reaction in the MetaNetX namespace

Reaction: epoxypheophorbide a (MNXM1363681) + H2O (WATER) = Red chlorophyll catabolite (MNXM736918)
Mass and charge balanced.

The same reaction in each source database:
- ModelSEED rxn41199: H2O + epoxypheophorbide a = Red chlorophyll catabolite
